Reaction: 2 a reduced ferredoxin [iron-sulfur] cluster + 2 H(+) + O2 + 3-chlorotoluene = 2 an oxidized ferredoxin [iron-sulfur] cluster + (3-Chlorophenyl)methanol + H2O
Mass and charge balanced.
Compounds:
- a reduced ferredoxin [iron-sulfur] cluster (MNXM169; metacycM:Reduced-ferredoxins), Fe2S2*8, charge 1, SMILES [*][*][Fe+2]1([*][*])[S-2][Fe+3]([*][*])([*][*])[S-2]1
- H(+) (MNXM1; mnx:PROTON), H, charge 1, SMILES [H+]
- O2 (MNXM735438; chebi:15379), O2, charge 0, SMILES O=O
- 3-chlorotoluene (MNXM9995; metacycM:CPD-10654), C7H7Cl, charge 0, SMILES CC1=CC=CC(Cl)=C1
- an oxidized ferredoxin [iron-sulfur] cluster (MNXM178; metacycM:Oxidized-ferredoxins), Fe2S2*8, charge 2, SMILES [*][*][Fe+3]1([*][*])[S-2][Fe+3]([*][*])([*][*])[S-2]1
- (3-Chlorophenyl)methanol (MNXM8104; chebi:194665), C7H7ClO, charge 0, SMILES OCC1=CC(Cl)=CC=C1
- H2O (WATER; mnx:WATER), H2O, charge 0, SMILES [H]O[H]

The same reaction in each source database:
- MetaCyc: 3-chlorotoluene + dioxygen + 2 a reduced ferredoxin [iron-sulfur] cluster + 2 H+ => 3-chlorobenzyl alcohol + 2 an oxidized ferredoxin [iron-sulfur] cluster + H2O

Names: toluene methyl-monooxygenase
EC numbers: 1.14.15.26 (toluene methyl-monooxygenase)
Source identifiers: MetaCyc RXN-9908
MetaNetX MNXR123070
